Malonyl-CoA biosynthesis in Neisseria meningitidis serogroup C / serotype 2a (strain ATCC 700532 / DSM 15464 / FAM18)

Class: Lipid metabolism

Sub-pathway: malonyl-CoA from acetyl-CoA
Step 1 of 1: Acetyl-coenzyme A carboxylase carboxyl transferase subunit alpha, gene accA (NMC1078), UniProt A1KTZ4, EC 2.1.3.15
  N(6)-carboxybiotinyl-L-lysyl-[protein] + acetyl-CoA = N(6)-biotinyl-L-lysyl-[protein] + malonyl-CoA [RHEA:54728]
  Location: Cytoplasm
  Evidence for the pathway: by sequence model
